L-proline degradation I

Organisms with evidence: Agrobacterium tumefaciens, Arabidopsis thaliana col, Bradyrhizobium japonicum, Escherichia coli K-12 substr. MG1655, Homo sapiens, Photobacterium leiognathi leiognathi, Rhodobacter capsulatus, Saccharomyces cerevisiae, Salmonella enterica enterica serovar Typhimurium, Sinorhizobium meliloti Rm2011, Solanum tuberosum
Source: MetaCyc

Identifier: PROUT-PWY
Synonyms: L-proline utilization
Pathway class: L-proline Degradation
Expected taxonomic range: Eukaryota; Archaea; Bacteria
Key reactions: proline dehydrogenase
References: PMID 6305659, 387737, 6358862, 8971722, 7592417, 8645272, 6270100, 6270101, 10715000, 8572700

Summary:
L-proline can be catabolized to L-glutamate by the action of two enzymatic activities: EC 1.5.99.8, proline dehydrogenase (PDH) (sometimes referred to as proline oxidase) and EC 1.2.1.88, L-glutamate γ-semialdehyde dehydrogenase (previously known as Δ-pyrroline-5-carboxylate dehydrogenase, or P5CDH).

Whereas in eukaryotes PDH and P5CDH are encoded by two different genes, in most bacteria, including enteric bacteria [PMID 6270100, 6270101], Rhodobacter capsulatus [PMID 7592417], Bradyrhizobium japonicum [PMID 8572700], Photobacterium leiognathi leiognathi [PMID 8645272], Agrobacterium tumefaciens [PMID 8971722], and Sinorhizobium meliloti Rm2011 [PMID 10715000], both steps are catalyzed by a single polypeptide encoded by the putA gene. The enzyme is highly conserved among different microorganisms, but its genetic organization and control of expression are highly divergent [PMID 10715000].

Saccharomyces cerevisiae is able to utilize proline as a sole nitrogen source. L-proline is catabolized within the mitochondrial matrix. Since both enzymes are encoded in the nucleus and synthesized in the cytoplasm, they are imported into the mitochondria before they become active [PMID 387737, 6358862].

L-proline can serve as a total source of carbon and energy or of nitrogen for Escherichia coli. In the two steps (both of which are catalyzed by a product of putA) shown here, proline is converted to L-glutamate, which is further degraded to 2-oxoglutarate, an intermediate of the TCA cycle I (prokaryotic). Curiously, L-glutamate, the product of L-proline degradation, cannot itself serve as a total source of carbon and energy for Escherichia coli because L-glutamate transport supplies exogenous L-glutamate at an inadequate rate.

The pathway is shown here in three steps because L-glutamate-5-semialdehyde is an intermediate between (S)-1-pyrroline-5-carboxylate and L-glutamate. The hydrolysis of (S)-1-pyrroline-5-carboxylate to L-glutamate-5-semialdehyde occurs spontaneously.

In addition to serving as a building block of proteins, L-proline acts as an osmotic protectant. Consistent with this role, high osmolarity inhibits L-proline degradation.

Reactions in order:
1. an electron-transfer quinone [out] + L-proline => an electron-transfer quinol [out] + H+ + (S)-1-pyrroline-5-carboxylate (EC 1.5.5.2; RXN-14903)
   enzyme: proline dehydrogenase [Arabidopsis thaliana], encoded by POX2 (At5g38710), POX1 (At3g30775); cofactors: FAD; located in mitochondrion
   enzyme: proline dehydrogenase [Homo sapiens], encoded by PRODH (O43272); cofactors: FAD; located in mitochondrial inner membrane
   enzyme: proline dehydrogenase [Saccharomyces cerevisiae], encoded by put1 (YLR142W)
2. H+ + H2O + (S)-1-pyrroline-5-carboxylate <=> L-glutamate-5-semialdehyde (SPONTPRO-RXN; spontaneous)
3. L-glutamate-5-semialdehyde + H2O + NAD+ => L-glutamate + NADH + 2 H+ (EC 1.2.1.88; RXN-14116)
   enzyme: L-glutamate γ-semialdehyde dehydrogenase [Escherichia coli], encoded by putA (b1014); located in inner membrane (sensu Gram-negative Bacteria), cytosol
   enzyme: Δ1-pyrroline-5-carboxylate dehydrogenase [Saccharomyces cerevisiae], encoded by put2 (YHR037W); located in mitochondrial lumen
   enzyme: 1-pyrroline-5-carboxylate dehydrogenase, gene not recorded
   enzyme: L-glutamate γ-semialdehyde dehydrogenase [Homo sapiens], encoded by ALDH4A1 (P30038); inhibited by iodoacetamide (irreversible), 4-aminobutanoate, NADH (competitive), 4-hydroxybenzaldehyde, 3-hydroxybenzaldehyde, L-glutamate (competitive), tris
   enzyme: 1-pyrroline-5-carboxylate dehydrogenase [Arabidopsis thaliana], encoded by At5g62530; located in mitochondrion
   enzyme: 1-pyrroline-5-carboxylate dehydrogenase [Bacillus subtilis], encoded by rocA

Genes (9): POX2, PRODH, POX1, put1, putA, put2, ALDH4A1, At5g62530, rocA
